SOCS1: innate immunity interactions
Curated in InnateDB. Organism: Homo sapiens.

JAK2 interacts with SOCS1 (physical association). pull down, endothelial cell, aorta endothelium, PMID 19287004; two hybrid, PMID 10421843; affinity chromatography technology, PMID 10064597; affinity chromatography technology, PMID 10455112; affinity chromatography technology, PMID 11971965; affinity chromatography technology, PMID 11713228; affinity chromatography technology, PMID 9202126; affinity chromatography technology, PMID 11314018; affinity chromatography technology, PMID 18508766; affinity chromatography technology, PMID 19287004; affinity chromatography technology, PMID 14522994
SOCS1 interacts with GLI2 (transcriptional regulation; SOCS1 dna). chromatin immunoprecipitation assay, keratinocyte, keratinocyte cell line, PMID 24058673
SOCS1 interacts with IRF1 (physical association). chromatin immunoprecipitation assays, keratinocyte, keratinocyte cell line, PMID 19482358; electrophoretic mobility supershift assay, keratinocyte, keratinocyte cell line, PMID 19482358
SOCS1 interacts with MAP3K5 (physical association). pull down, endothelial cell, aorta endothelium, PMID 19287004; coimmunoprecipitation, kidney cell line, PMID 19287004; affinity chromatography technology, PMID 16407264; affinity chromatography technology, PMID 18776134
SOCS1 interacts with PDCD1 (physical association). anti bait coimmunoprecipitation, monocyte, peripheral blood, PMID 21263070; affinity chromatography technology, PMID 21263070
SOCS1 interacts with RASA1 (physical association). coimmunoprecipitation, keratinocyte, skin, PMID 18556463; affinity chromatography technology, PMID 18556463
SOCS1 physically interacts with EGR1 (physical interaction; SOCS1 dna). chromatin immunoprecipitation assays, monocyte, peripheral blood, PMID 15545275
SOCS1 physically interacts with Egr1 (physical interaction; SOCS1 dna). electrophoretic mobility supershift assay, macrophage, ascites, PMID 15545275
SOCS1 physically interacts with IRF1 (physical interaction; SOCS1 dna). chromatin immunoprecipitation assays, monocyte, peripheral blood, PMID 15545275
SOCS1 physically interacts with IRF2 (physical interaction; SOCS1 dna). chromatin immunoprecipitation assays, monocyte, peripheral blood, PMID 15545275
SOCS1 physically interacts with Irf2 (physical interaction; SOCS1 dna). electrophoretic mobility supershift assay, thymocyte, PMID 15545275
SOCS1 physically interacts with RELA (physical interaction). anti tag coimmunoprecipitation, kidney cell line, PMID 14690596; pull down, PMID 17183367
SOCS1 physically interacts with Sp1 (physical interaction; SOCS1 dna). electrophoretic mobility supershift assay, macrophage, ascites, PMID 15545275
SOCS1 physically interacts with Sp3 (physical interaction; SOCS1 dna). electrophoretic mobility supershift assay, macrophage, ascites, PMID 15545275
SOCS1 physically interacts with TIRAP (physical interaction). anti tag coimmunoprecipitation, kidney cell line, PMID 16415872